TRNA modification in Haemophilus influenzae (strain ATCC 51907 / DSM 11121 / KW20 / Rd)

Class: tRNA modification

Member: tRNA-cytidine(32) 2-sulfurtransferase, gene ttcA (HI_1371.1), UniProt Q57184, EC 2.8.1.-
  cytidine(32) in tRNA + S-sulfanyl-L-cysteinyl-[cysteine desulfurase] + AH2 + ATP => 2-thiocytidine(32) in tRNA + L-cysteinyl-[cysteine desulfurase] + A + AMP + diphosphate + H(+) [RHEA:57048]
  Cofactors: Mg(2+), [4Fe-4S] cluster
  Location: Cytoplasm
  Evidence for the pathway: by sequence model
